Organism: Homo sapiens (Human)

Member: Biliverdin reductase A, gene BLVRA, UniProt P53004, EC 1.3.1.24
  biliverdin IXalpha + NADH + H(+) => (4Z,15Z)-bilirubin IXalpha + NAD(+) [RHEA:15797] PMID:10858451, PMID:7929092, PMID:8424666, PMID:8631357
  biliverdin IXalpha + NADPH + H(+) => (4Z,15Z)-bilirubin IXalpha + NADP(+) [RHEA:15793] PMID:10858451, PMID:7929092, PMID:8424666, PMID:8631357
  Cofactors: Zn(2+)
  Location: Cytoplasm, cytosol

Pathway: protoheme degradation (porphyrin-containing compound metabolism) in Homo sapiens (Human).
